Tetrahydrofolate biosynthesis in Mycoplasmoides genitalium (strain ATCC 33530 / DSM 19775 / NCTC 10195 / G37) (Mycoplasma genitalium)

Class: Cofactor biosynthesis

Sub-pathway: 5,6,7,8-tetrahydrofolate from 7,8-dihydrofolate
Step 1 of 1: Dihydrofolate reductase, gene folA (MG228), UniProt P47470, EC 1.5.1.3
  (6S)-5,6,7,8-tetrahydrofolate + NADP(+) = 7,8-dihydrofolate + NADPH + H(+) [RHEA:15009]
  Function: Key enzyme in folate metabolism. Catalyzes an essential reaction for de novo glycine and purine synthesis, and for DNA precursor synthesis (By similarity).
